Automatic matches of the figure's words to Homo sapiens gene names (unchecked): TOP2B, UBC, UBB

Caption: Top2b-regulated gene, Ubb, is a key player in protein degradation and transcriptional regulation in the retina. The pathway is based on Lim et al., 2019 [20], Li et al., 2017 [11], and Lobo et al., 2021 [9]. Ubb deficiency leads to protein aggregation, reactive gliosis, and photoreceptor death. Red arrows denote downregulation, while the red cross in this figure denotes the absence of promoter binding. The upward blue arrow represents upregulation
Paper: Top2b-Regulated Genes and Pathways Linked to Retinal Homeostasis and Degeneration. Merna M. Ibrahim, et al. Cells. 2025 Jun;14(12). PMC12191222, F3
Pathway figure: Top2b-regulated gene, Ubb, is a key player in protein degradation and transcriptional regulation in the retina
